SynGO synapse annotation of Arrb2
Organism: Rattus norvegicus
Type: Gene Ontology causal activity model
Rationale: Figure 7: electron microscopy of somatosensory cortex from adult rat brain showed beta-arrestin2 (ARRB2) was localized to the postsynaptic density.. Experimental description: Results, Figure 7 legend: " Panels A and H show association of beta-arrestin1 with dendritic spines in the somatosensory cortex of adult rat." antibody specificity is shown in Figure 3
Gene products: Arrb2

Annotated activities:
1. activity of Arrb2 [electron microscopy, immunodetection assay: PMID 1517224]
   occurs in: postsynaptic density (part of glutamatergic synapse (part of cerebral cortex)) [PMID 1517224]